Reaction: (2Z)-3''-hydroxygeranylhydroquinone (MNXM3829) = Deoxyshikonin (MNXM7276)
Not balanced or not checked.
Compounds:
- (2Z)-3''-hydroxygeranylhydroquinone (MNXM3829; chebi:61158), C16H22O3, charge 0, SMILES CC(C)=CCC/C(=C/CC1=C(O)C=CC(O)=C1)CO
- Deoxyshikonin (MNXM7276; chebi:81530), C16H16O4, charge 0, SMILES CC(C)=CCCC1=CC(=O)C2=C(O)C=CC(O)=C2C1=O

The same reaction in each source database:
- KEGG: 3''-Hydroxy-geranylhydroquinone <=> Deoxyshikonin
- MetaCyc: 3''-hydroxy-geranylhydroquinone => deoxyshikonin
- ModelSEED: 3''-Hydroxy-geranylhydroquinone = Deoxyshikonin

Names: R09043

Source identifiers: KEGG R09043, MetaCyc RXN-8923, ModelSEED rxn15913
MetaNetX MNXR112495
